Transport, extracellular in Plasmodium vivax Sal-1
Subsystem of iAM_Pv461, a genome-scale metabolic model of Plasmodium vivax Sal-1. It holds 97 reactions and 21 genes.
The model file names no subsystems; reactions are grouped by the subsystem or pathway that their identifiers have in BiGG, VMH, KEGG or MetaCyc, so a group may be only a fragment of its pathway.

reaction | equation | compartment | EC | gene rule | PMID
FE2t: Iron  II  transport | Fe2+ [extracellular space] <=> Fe2+ [cytosol] | several | - | PVX_113615 | -
FRUt1r: D-fructose transport in via uniport | D-Fructose [extracellular space] => D-Fructose [cytosol] | several | - | PVX_003665 | -
GLCt1: Glucose transport  uniport | D-Glucose [extracellular space] => D-Glucose [cytosol] | several | - | PVX_003665 | -
GLYCt: Glycerol transport via channel | Glycerol [cytosol] <=> Glycerol [extracellular space] | several | - | PVX_092245 | -
GSNt: Guanosine facilated transport in cytosol | Guanosine [extracellular space] <=> Guanosine [cytosol] | several | - | PVX_083260 | -
GUAt: Guanine transport | Guanine [extracellular space] <=> Guanine [cytosol] | several | - | PVX_083260 | -
H2Ot: H2O transport via diffusion | H2O [extracellular space] <=> H2O [cytosol] | several | - | PVX_092245 | -
LYSt5r: LYStiDF | L-Lysine [extracellular space] <=> L-Lysine [cytosol] | several | - | PVX_114575 or PVX_084455 or PVX_100515 or PVX_003935 or PVX_080470 or PVX_092230 | -
MANt1r: Mannose transport (uniport) | D-Mannose [extracellular space] => D-Mannose [cytosol] | several | - | PVX_003665 | -
MTHGXLt: Methylglyoxal transport (cytosol to extracellular) | Methylglyoxal [cytosol] <=> Methylglyoxal [extracellular space] | several | - | PVX_092245 | -
NACt: Nicotinic acid transport | Nicotinate [extracellular space] <=> Nicotinate [cytosol] | several | - | - | -
NCAMUP: Nicotinamide acid uptake | Nicotinamide [extracellular space] <=> Nicotinamide [cytosol] | several | - | - | -
NH4t: Ammonia reversible transport | Ammonium [extracellular space] <=> Ammonium [cytosol] | several | - | PVX_092245 | -
PIt2m_2: Phosphate mitochondrial transport via proton symport | 2 H+ [cytosol] + Phosphate [cytosol] <=> 2 H+ [mitochondria] + Phosphate [mitochondria] | several | - | PVX_084135 | -
PIt9: Phosphate transport in/out via two Na+ symporter | 2 Sodium [extracellular space] + Phosphate [extracellular space] <=> 2 Sodium [cytosol] + Phosphate [cytosol] | several | - | PVX_082960 | -
PNTOt2: Pantothenate reversible transport via proton symport | H+ [extracellular space] + (R)-Pantothenate [extracellular space] <=> H+ [cytosol] + (R)-Pantothenate [cytosol] | several | - | PVX_090920 | -
PROPAT4te: Transport of Proline via Pat4 | L-Proline [extracellular space] <=> L-Proline [cytosol] | several | - | PVX_114575 or PVX_084455 or PVX_100515 or PVX_003935 or PVX_080470 or PVX_092230 | -
THYMDt1: Thymd transport | Thymidine [extracellular space] <=> Thymidine [cytosol] | several | - | PVX_083260 | -
r2534: Major Facilitator(MFS) TCDB:2.A.1.44.1 | L-Threonine [extracellular space] <=> L-Threonine [cytosol] | several | - | PVX_114575 or PVX_084455 or PVX_100515 or PVX_003935 or PVX_080470 or PVX_092230 | -
THRGLNexR: L-threonine/glycine reversible exchange | L-Glutamine [cytosol] + L-Threonine [extracellular space] <=> L-Glutamine [extracellular space] + L-Threonine [cytosol] | several | - | PVX_114575 or PVX_084455 or PVX_100515 or PVX_003935 or PVX_080470 or PVX_092230 | -
GLNt: L-glutamine transport via diffusion | L-Glutamine [extracellular space] <=> L-Glutamine [cytosol] | several | - | PVX_114575 or PVX_084455 or PVX_100515 or PVX_003935 or PVX_080470 or PVX_092230 | -
ALAGLNexR: L-alanine/glutamine reversible exchange | L-Alanine [extracellular space] + L-Glutamine [cytosol] <=> L-Alanine [cytosol] + L-Glutamine [extracellular space] | several | - | PVX_100515 or PVX_084455 or PVX_114575 or PVX_080470 or PVX_003935 or PVX_092230 | -
r1560: Amino Acid-Polyamine-Organocation (APC) TCDB:2.A.3.8.1 | L-Alanine [extracellular space] + L-Methionine [cytosol] <=> L-Alanine [cytosol] + L-Methionine [extracellular space] | several | - | - | -
r1571: Amino Acid-Polyamine-Organocation (APC) TCDB:2.A.3.8.1 | L-Alanine [extracellular space] + L-Isoleucine [cytosol] <=> L-Alanine [cytosol] + L-Isoleucine [extracellular space] | several | - | - | -
r1565: Amino Acid-Polyamine-Organocation (APC) TCDB:2.A.3.8.1 | L-Alanine [extracellular space] + L-Leucine [cytosol] <=> L-Alanine [cytosol] + L-Leucine [extracellular space] | several | - | - | -
ALAPAT4te: Transport of Alanine via Pat4 | L-Alanine [extracellular space] <=> L-Alanine [cytosol] | several | - | PVX_114575 or PVX_084455 or PVX_100515 or PVX_003935 or PVX_080470 or PVX_092230 | -
ALAGLYexR: L-alanine/glycine reversible exchange | L-Alanine [extracellular space] + Glycine [cytosol] <=> L-Alanine [cytosol] + Glycine [extracellular space] | several | - | PVX_100515 or PVX_084455 or PVX_114575 or PVX_080470 or PVX_003935 or PVX_092230 | -
GLYt: Glycinetransport viafacilitatediffusion | Glycine [extracellular space] <=> Glycine [cytosol] | several | - | PVX_114575 or PVX_084455 or PVX_100515 or PVX_003935 or PVX_080470 or PVX_092230 | -
CYSGLYex: L-cysteine/glycine exchanger | L-Cysteine [cytosol] + Glycine [extracellular space] <=> L-Cysteine [extracellular space] + Glycine [cytosol] | several | - | PVX_100515 or PVX_084455 or PVX_114575 or PVX_080470 or PVX_003935 or PVX_092230 | -
CYStec: L-cysteine transport via diffusion (extracellular to cytosol) | L-Cysteine [extracellular space] <=> L-Cysteine [cytosol] | several | - | PVX_114575 or PVX_084455 or PVX_100515 or PVX_003935 or PVX_080470 or PVX_092230 | -
CYSGLUexR: L-cysteine/L-glutamine reversible exchanger | L-Cysteine [extracellular space] + L-Glutamine [cytosol] <=> L-Cysteine [cytosol] + L-Glutamine [extracellular space] | several | - | PVX_100515 or PVX_084455 or PVX_114575 or PVX_080470 or PVX_003935 or PVX_092230 | -
SERGLNexR: L-Serine/Glutamine reversible exchange | L-Glutamine [cytosol] + L-Serine [extracellular space] <=> L-Glutamine [extracellular space] + L-Serine [cytosol] | several | - | PVX_100515 or PVX_084455 or PVX_114575 or PVX_080470 or PVX_003935 or PVX_092230 | -
r2526: Major Facilitator(MFS) TCDB:2.A.1.44.1 | L-Serine [extracellular space] <=> L-Serine [cytosol] | several | - | PVX_114575 or PVX_084455 or PVX_100515 or PVX_003935 or PVX_080470 or PVX_092230 | -
SERGLYexR: L-Serine/Glycine reversible exchange | Glycine [cytosol] + L-Serine [extracellular space] <=> Glycine [extracellular space] + L-Serine [cytosol] | several | - | PVX_114575 or PVX_084455 or PVX_100515 or PVX_003935 or PVX_080470 or PVX_092230 | -
THRGLYexR_copy1: L-threonine/glycine reversible exchange | Glycine [cytosol] + L-Threonine [extracellular space] <=> Glycine [extracellular space] + L-Threonine [cytosol] | several | - | PVX_114575 or PVX_084455 or PVX_100515 or PVX_003935 or PVX_080470 or PVX_092230 | -
THRGLYexR_copy2: L-threonine/glycine reversible exchange | Glycine [cytosol] + L-Threonine [extracellular space] => Glycine [extracellular space] + L-Threonine [cytosol] | several | - | PVX_081595 or PVX_089140 or PVX_083260 or PVX_116995 | -
METLEUex: Methionine/Leucine exchange (Met in) | L-Leucine [cytosol] + L-Methionine [extracellular space] <=> L-Leucine [extracellular space] + L-Methionine [cytosol] | several | - | - | -
ILELAT1tc: Transport of L-Isoleucine by LAT1 in association with 4F2hc, across the apical surface of the memebranes and Amino Acid-Polyamine-Organocation (APC) TCDB:2.A.3.8.1 | L-Isoleucine [extracellular space] + L-Leucine [cytosol] <=> L-Isoleucine [cytosol] + L-Leucine [extracellular space] | several | - | - | -
r1607: Amino Acid-Polyamine-Organocation (APC) TCDB:2.A.3.8.1 | L-Isoleucine [cytosol] + L-Methionine [extracellular space] <=> L-Isoleucine [extracellular space] + L-Methionine [cytosol] | several | - | - | -
ILEtec: L-isoleucine transport via diffusion (extracellular to cytosol) | L-Isoleucine [extracellular space] <=> L-Isoleucine [cytosol] | several | - | PVX_114575 or PVX_084455 or PVX_100515 or PVX_003935 or PVX_080470 or PVX_092230 | -
METtec: L-methionine transport via diffusion (extracellular to cytosol) | L-Methionine [extracellular space] <=> L-Methionine [cytosol] | several | - | PVX_114575 or PVX_084455 or PVX_100515 or PVX_003935 or PVX_080470 or PVX_092230 | -
LEUtec: L-leucine transport via diffusion | L-Leucine [extracellular space] <=> L-Leucine [cytosol] | several | - | PVX_114575 or PVX_084455 or PVX_100515 or PVX_003935 or PVX_080470 or PVX_092230 | -
THYMt: Thymine reversible transport via facilated diffusion | Thymine [extracellular space] <=> Thymine [cytosol] | several | - | PVX_083260 | -
TRPt: L-tryptophan transport | L-Tryptophan [extracellular space] <=> L-Tryptophan [cytosol] | several | - | PVX_114575 or PVX_084455 or PVX_100515 or PVX_003935 or PVX_080470 or PVX_092230 | -
TTDCAtr: Fatty acid transport | Tetradecanoate (n-C14:0) [extracellular space] <=> Tetradecanoate (n-C14:0) [cytosol] | several | - | - | -
TYRt: L-tyrosine transport | L-Tyrosine [extracellular space] <=> L-Tyrosine [cytosol] | several | - | PVX_114575 or PVX_084455 or PVX_100515 or PVX_003935 or PVX_080470 or PVX_092230 | -
URAt: Uracil transport via facilated diffusion | Uracil [extracellular space] <=> Uracil [cytosol] | several | - | PVX_083260 | -
URIt: Uridine facilated transport in cytosol | Uridine [extracellular space] <=> Uridine [cytosol] | several | - | PVX_083260 | -
VALtec: L-valine transport via diffusion (extracellular to cytosol) | L-Valine [extracellular space] <=> L-Valine [cytosol] | several | - | PVX_114575 or PVX_084455 or PVX_100515 or PVX_003935 or PVX_080470 or PVX_092230 | -
4PYRDX: 4-Pyridoxal secretion | 4-Pyridoxate [cytosol] + ATP [cytosol] + H2O [cytosol] <=> 4-Pyridoxate [extracellular space] + ADP [cytosol] + H+ [cytosol] + Phosphate [cytosol] | several | - | - | -
CHSTEROLt: Cholesterol efflux (ATP depedent) | ATP [cytosol] + Chsterol c [cytosol] + H2O [cytosol] => ADP [cytosol] + Chsterol c [extracellular space] + H+ [cytosol] + Phosphate [cytosol] | several | - | - | -
PPAtr: Propionate transport, diffusion | Propionate (n-C3:0) [extracellular space] => Propionate (n-C3:0) [cytosol] | several | - | - | -
ARACHDt2: Fatty acid transport via diffusion | Arachidonic acid [extracellular space] <=> Arachidonic acid [cytosol] | several | - | - | -
r2532: Major Facilitator(MFS) TCDB:2.A.1.44.1 | L-Asparagine [extracellular space] <=> L-Asparagine [cytosol] | several | - | PVX_114575 or PVX_084455 or PVX_100515 or PVX_003935 or PVX_080470 or PVX_092230 | -
ASPte: Diffusion of aspartate into blood | L-Aspartate [cytosol] <=> L-Aspartate [extracellular space] | several | - | - | -
ATPS: ATPase  cytosolic | ATP [cytosol] + H2O [cytosol] => ADP [cytosol] + H+ [extracellular space] + Phosphate [cytosol] | several | 3.6.1.5, 3.6.3.34, 3.6.3.20, 3.6.3.53, 3.6.3.8, 3.6.3.32, 3.6.4.12, 3.6.3.48, 3.6.3.40, 3.6.3.9, 3.6.3.23, 3.6.3.22, 3.6.3.54, 3.6.3.1, 3.6.1.8, 3.6.3.29, 3.6.3.17, 3.6.3.50, 3.6.3.39, 3.6.3.19, 3.6.3.4, 3.6.3.35, 3.6.3.16, 3.6.4.4, 3.6.3.37, 3.6.4.8, 3.6.3.31, 3.6.3.6, 3.6.4.5, 3.6.3.52, 3.6.3.2, 3.6.3.14, 3.6.3.51, 3.6.3.25, 3.6.3.38, 3.6.3.33, 3.6.3.43, 3.6.4.10, 3.6.4.13, 3.6.3.3, 3.6.3.10, 3.6.3.24, 3.6.3.44, 3.6.3.15, 3.6.3.5, 3.6.1.3, 3.6.1.15, 3.6.4.2, 3.6.4.3, 3.6.3.42, 3.6.3.11, 3.6.3.28, 3.6.3.30, 3.6.4.1, 3.6.4.11, 3.6.3.47, 3.6.4.6, 3.6.3.36, 3.6.3.21, 3.6.3.12, 3.6.3.18, 3.6.3.26, 3.6.3.27, 3.6.3.7, 3.6.4.9, 3.6.4.7, 3.6.3.46, 3.6.3.41, 3.6.3.49 | - | -
CHOLtu: Choline uniport | Choline [extracellular space] => Choline [cytosol] | several | - | - | -
CLHCOtex: Chloride transport via bicarbonate countertransport | Chloride [extracellular space] + 2 Bicarbonate [cytosol] => Chloride [cytosol] + 2 Bicarbonate [extracellular space] | several | - | PVX_116910 | -
CO2t: CO2 transporter via diffusion | CO2 [extracellular space] <=> CO2 [cytosol] | several | - | - | -
CSNt: Cytosine transport via facilated diffusion | Cytosine [extracellular space] <=> Cytosine [cytosol] | several | - | PVX_083260 | -
D_LACt2: D lactate transport via proton symport | H+ [extracellular space] + D-Lactate [extracellular space] <=> H+ [cytosol] + D-Lactate [cytosol] | several | - | PVX_003965 or PVX_099745 | -
HDCAt: Hexadecanoate  n C160  transport in via uniport | Hexadecanoate (n-C16:0) [extracellular space] <=> Hexadecanoate (n-C16:0) [cytosol] | several | - | - | -
HIStiDF: L-histidine transport via diffusion (extracellular to cytosol) | L-Histidine [extracellular space] <=> L-Histidine [cytosol] | several | - | PVX_114575 or PVX_084455 or PVX_100515 or PVX_003935 or PVX_080470 or PVX_092230 | -
HYXNt: Hypoxanthine transport | Hypoxanthine [extracellular space] <=> Hypoxanthine [cytosol] | several | - | PVX_083260 | -
INSt: Inosine transport (diffusion) | Inosine [extracellular space] <=> Inosine [cytosol] | several | - | PVX_083260 | -
L_LACt2r: L lactate reversible transport via proton symport | H+ [extracellular space] + L-Lactate [extracellular space] <=> H+ [cytosol] + L-Lactate [cytosol] | several | - | PVX_099745 or PVX_003965 | -
LNLCt: Linoleic acid (n-C18:2) transport in via diffusion | Linoleic acid (all cis C18:2) n-6 [extracellular space] <=> Linoleic acid (all cis C18:2) n-6 [cytosol] | several | - | - | -
O2t: O2 transport  diffusion | O2 [extracellular space] <=> O2 [cytosol] | several | - | - | -
OCDCAt: Octadecanoate  n C180  transport in via uniport | Octadecanoate (n-C18:0) [extracellular space] <=> Octadecanoate (n-C18:0) [cytosol] | several | - | - | -
OCDCEAt: Octadecenoate  n C181  transport in via uniport | Octadecenoate (n-C18:1) [extracellular space] <=> Octadecenoate (n-C18:1) [cytosol] | several | - | - | -
PHEtec: L-phenylalanine transport via diffusion (extracellular to cytosol) | L-Phenylalanine [extracellular space] <=> L-Phenylalanine [cytosol] | several | - | PVX_114575 or PVX_084455 or PVX_100515 or PVX_003935 or PVX_080470 or PVX_092230 | -
PYRt2: Pyruvate transport in via proton symport | H+ [extracellular space] + Pyruvate [extracellular space] <=> H+ [cytosol] + Pyruvate [cytosol] | several | - | PVX_099745 or PVX_003965 | -
r1106: Postulated transport reaction | Riboflavin [extracellular space] <=> Riboflavin [cytosol] | several | - | - | -
AMETt2: S adenosyl L methionine transport in via proton symport | S-Adenosyl-L-methionine [extracellular space] + H+ [extracellular space] => S-Adenosyl-L-methionine [cytosol] + H+ [cytosol] | several | - | PVX_100515 or PVX_084455 or PVX_114575 or PVX_080470 or PVX_003935 or PVX_092230 | -
CAMPt: CAMP transport (ATP-dependent) | ATP [cytosol] + CAMP [cytosol] + H2O [cytosol] => ADP [cytosol] + CAMP [extracellular space] + H+ [cytosol] + Phosphate [cytosol] | several | - | PVX_081595 or PVX_089140 or PVX_083260 or PVX_116995 | -
CGMPt: CGMP transport (ATP-dependent) | 3',5'-Cyclic GMP [cytosol] + ATP [cytosol] + H2O [cytosol] => 3',5'-Cyclic GMP [extracellular space] + ADP [cytosol] + H+ [cytosol] + Phosphate [cytosol] | several | - | PVX_081595 or PVX_089140 or PVX_083260 or PVX_116995 | -
PIt2r: Phosphate reversible transport via symport | H+ [extracellular space] + Phosphate [extracellular space] <=> H+ [cytosol] + Phosphate [cytosol] | several | - | PVX_082960 | -
DADNt4: Deoxyadenosine transport via diffusion | Deoxyadenosine [extracellular space] <=> Deoxyadenosine [cytosol] | several | - | PVX_081595 or PVX_089140 or PVX_083260 or PVX_116995 | -
DGSNt: Deoyguanosine transport via diffusion | Deoxyguanosine [extracellular space] <=> Deoxyguanosine [cytosol] | several | - | PVX_081595 or PVX_089140 or PVX_083260 or PVX_116995 | -
DINt: Deoxyinosine transport via diffusion | Deoxyinosine [extracellular space] <=> Deoxyinosine [cytosol] | several | - | PVX_081595 or PVX_089140 or PVX_083260 or PVX_116995 | -
DTTPt: DTTP reversible uniport | DTTP [extracellular space] <=> DTTP [cytosol] | several | - | PVX_081595 or PVX_089140 or PVX_083260 or PVX_116995 | -
SBT_Dt: D sorbitol transport via passive diffusion | D-Sorbitol [extracellular space] <=> D-Sorbitol [cytosol] | several | - | - | -
XANt: Xanthine reversible transport | Xanthine [extracellular space] <=> Xanthine [cytosol] | several | - | PVX_081595 or PVX_089140 or PVX_083260 or PVX_116995 | -
SUCCt2r: Succinate transport via proton symport | H+ [extracellular space] + Succinate [extracellular space] <=> H+ [cytosol] + Succinate [cytosol] | several | - | - | -
PTRCt2: Putrescine transport in via proton symport, reversible | H+ [extracellular space] + Putrescine [extracellular space] <=> H+ [cytosol] + Putrescine [cytosol] | several | - | - | -
SPMDt2: Spermidine transport | H+ [extracellular space] + Spermidine [extracellular space] <=> H+ [cytosol] + Spermidine [cytosol] | several | - | - | -
ORNt: Ornithine transport via diffusion | Ornithine [extracellular space] <=> Ornithine [cytosol] | several | - | - | -
5FTHFt: 5-Formyltetrahydrofolate uptake carrier, plasma membrane | 5-Formyltetrahydrofolate [extracellular space] + H+ [extracellular space] <=> 5-Formyltetrahydrofolate [cytosol] + H+ [cytosol] | several | - | PVX_088920 | -
ACtr: Acetate transporter | Acetate [extracellular space] <=> Acetate [cytosol] | several | - | - | -
ADEt: Adenine transport via diffusion | Adenine [extracellular space] <=> Adenine [cytosol] | several | - | PVX_083260 | -
ADNt: Adenosine facilated transport in cytosol | Adenosine [extracellular space] <=> Adenosine [cytosol] | several | - | PVX_083260 | -
GTHOXti2: Oxidized glutathione irreversible active transport (rbc) | ATP [cytosol] + Oxidized glutathione [cytosol] + H2O [cytosol] => ADP [cytosol] + Oxidized glutathione [extracellular space] + H+ [cytosol] + Phosphate [cytosol] | several | - | PVX_124085 | -
GTHOXti: Oxidized glutathione irreversible uniport | Oxidized glutathione [extracellular space] <=> Oxidized glutathione [cytosol] | several | - | PVX_124085 | -
r1530: ATP-binding Cassette (ABC) TCDB:3.A.1.208.15 | ATP [cytosol] + Reduced glutathione [cytosol] + H2O [cytosol] => ADP [cytosol] + Reduced glutathione [extracellular space] + H+ [cytosol] + Phosphate [cytosol] | several | - | PVX_124085 | -
GTHRDt2: Glutathione transport | Reduced glutathione [extracellular space] <=> Reduced glutathione [cytosol] | several | - | PVX_124085 | -
ARGt5r: ARGtiDF | L-Arginine [extracellular space] <=> L-Arginine [cytosol] | several | - | PVX_114575 or PVX_084455 or PVX_100515 or PVX_003935 or PVX_080470 or PVX_092230 | -
ARGLYSex: Arginine/Lysine exchanger (Arg in) | L-Arginine [cytosol] + L-Lysine [extracellular space] => L-Arginine [extracellular space] + L-Lysine [cytosol] | several | - | PVX_100515 or PVX_084455 or PVX_114575 or PVX_080470 or PVX_003935 or PVX_092230 | -

Genes: PVX_113615, PVX_003665, PVX_114575, PVX_084455, PVX_100515, PVX_003935, PVX_080470, PVX_092230, PVX_092245, PVX_083260, PVX_124085, PVX_084135, PVX_082960, PVX_090920, PVX_116910, PVX_003965, PVX_099745, PVX_081595, PVX_089140, PVX_116995, PVX_088920